Organism: Mus musculus

Receptors in cell-cell communication lists:
- Agtr2 (Type-2 angiotensin II receptor): listed by NicheNet v1; predicted
- Alk (ALK tyrosine kinase receptor): listed by NicheNet v1; predicted
- Axl (Tyrosine-protein kinase receptor UFO): listed by NicheNet v1; predicted
- Cd247 (T-cell surface glycoprotein CD3 zeta chain): listed by NicheNet v1; predicted
- Cd3g (T-cell surface glycoprotein CD3 gamma chain): listed by NicheNet v1; predicted
- Csf2ra (Granulocyte-macrophage colony-stimulating factor receptor subunit alpha): listed by NicheNet v1; predicted
- Csf2rb (Cytokine receptor common subunit beta): listed by NicheNet v1; predicted
- Egfr (Epidermal growth factor receptor): listed by NicheNet v1; predicted
- Erbb3 (Receptor tyrosine-protein kinase erbB-3): listed by NicheNet v1; predicted
- Erbb4 (Receptor tyrosine-protein kinase erbB-4): listed by NicheNet v1; predicted
- Fcgr3 (Low affinity immunoglobulin gamma Fc region receptor III): listed by NicheNet v1; predicted
- Fgfr1 (Fibroblast growth factor receptor 1): listed by NicheNet v1; predicted
- Fgfr2 (Fibroblast growth factor receptor 2): listed by NicheNet v1; predicted
- Fgfr3 (Fibroblast growth factor receptor 3): listed by NicheNet v1; predicted
- Fgfr4 (Fibroblast growth factor receptor 4): listed by NicheNet v1; predicted
- Gfra1 (GDNF family receptor alpha-1): listed by NicheNet v1; predicted
- Gfra2 (GDNF family receptor alpha-2): listed by NicheNet v1; predicted
- Gfra3 (GDNF family receptor alpha-3): listed by NicheNet v1; predicted
- Gfra4 (GDNF family receptor alpha-4): listed by NicheNet v1; predicted
- Il2ra (Interleukin-2 receptor subunit alpha): listed by NicheNet v1; predicted
- Il2rb (Interleukin-2 receptor subunit beta): listed by NicheNet v1; predicted
- Il2rg (Cytokine receptor common subunit gamma): listed by NicheNet v1; predicted
- Il3ra (Interleukin-3 receptor subunit alpha): listed by NicheNet v1; predicted
- Il5ra (Interleukin-5 receptor subunit alpha): listed by NicheNet v1; predicted
- Itgb4 (Integrin beta-4): listed by NicheNet v1; predicted
- Kdr (Vascular endothelial growth factor receptor 2): listed by NicheNet v1; predicted
- Klrd1 (Natural killer cells antigen CD94): listed by NicheNet v1; predicted
- Klrk1 (NKG2-D type II integral membrane protein): listed by NicheNet v1; predicted
- Ntrk1 (High affinity nerve growth factor receptor): listed by NicheNet v1; predicted
- Pdgfra (Platelet-derived growth factor receptor alpha): listed by NicheNet v1; predicted
- Pdgfrb (Platelet-derived growth factor receptor beta): listed by NicheNet v1; predicted
- Ptger3 (Prostaglandin E2 receptor EP3 subtype): listed by NicheNet v1; predicted
- Ptk2b (Protein-tyrosine kinase 2-beta): listed by NicheNet v1; predicted
- Tek (Angiopoietin-1 receptor): listed by NicheNet v1; predicted
- Tgfbr2 (TGF-beta receptor type-2): listed by NicheNet v1; predicted
- Tnfrsf10b (Tumor necrosis factor receptor superfamily member 10B): listed by NicheNet v1; predicted
- Trem2 (Triggering receptor expressed on myeloid cells 2): listed by NicheNet v1; predicted

Ligand: Pik3cb
Protein name: Phosphatidylinositol 4,5-bisphosphate 3-kinase catalytic subunit beta isoform